Pathway figure: GPR and HDAC co-regulation network related to epithelium metabolism
Paper: Associations among dietary non-fiber carbohydrate, ruminal microbiota and epithelium G-protein-coupled receptor, and histone deacetylase regulations in goats. Hong Shen, et al. Microbiome. 2017;5:123. PMC5606034, F5
Candidate Homo sapiens genes, from OCR of the figure and alias matching: GPR155, GPR87, PIK3C2G, MT-ND4L, MGST3, COXFA4, ASAH1, ENPP2, MT-ND2, SCP2, POMT2, MARS2, SPHK2, BPGM, PLCG1, MT-ND6, MAOA, MAN2C1, XYLT2, RFNG

Caption: GPR and HDAC co-regulation network related to epithelium metabolism. The functions of the first neighbors were predicted by the KEGG pathway analysis. The genes colored in red were the genes that were significantly upregulated after 4 weeks of 30% NFC feeding, and the genes colored in blue were the significantly downregulated genes after 4 weeks of 30% NFC feeding. The lines in the same color indicate the genes regulating the same metabolic function. The lines in the same shape indicate that the low-level metabolism was grouped in the same high-level metabolism by KEGG annotation
